# PPM1D
Organism: Homo sapiens
Modification: dephosphorylation
Protein name: Protein phosphatase 1D

Substrates and sites (the sources may list a subunit or partner of the modifying enzyme):
1. ATM: Ser367 [SIGNOR; PMID 18265945]; Ser1981 [DEPOD, SIGNOR; PMID 16949371, 18265945]
2. CDKN1B: Ser140 [SIGNOR; PMID 31959038]
3. CHEK1: Ser345 [DEPOD, SIGNOR; PMID 15870257, 18265945]
4. CHEK2: Thr68 [DEPOD, SIGNOR; PMID 16311512]
5. H2AX: Ser140 [DEPOD; PMID 20118229]
6. KDM1A: Ser131 [SIGNOR; PMID 25999347]; Ser137 [SIGNOR; PMID 25999347]
7. MAPK12: Thr183 [SIGNOR; PMID 15870257]
8. MAPK14: Thr180 [DEPOD; PMID 11101524]
9. MDM2: Ser395 [DEPOD, SIGNOR; PMID 17936559]
10. MDM4: Ser403 [SIGNOR; PMID 19808970, 33309518]
11. RBM38: Ser195 [SIGNOR; PMID 25823026]
12. RPS6KA3: Ser227 [SIGNOR; PMID 15206906]; Ser369 [SIGNOR; PMID 15206906]; Ser386 [SIGNOR; PMID 15206906]; Thr577 [SIGNOR; PMID 15206906]
13. TP53: Ser15 [DEPOD, SIGNOR; PMID 15870257, 18265945]
14. TP53BP1: Thr543 [SIGNOR; PMID 31619012]
15. UNG: Thr6 [DEPOD; PMID 15327777]